# NCOA1-NR3C2-UBE2I complex

Organism: Homo sapiens
Source: CORUM
Cell line: HEK293 cells; in vitro
Purification: coimmunoprecipitation; fluorescence technology; chromatin immunoprecipitation assay
Reference: PMID 17105732

Aldosterone increases formation of the NCOA1-NR3C2-UBE2I complex.

Subunits (3):
- NR3C2 (nuclear receptor subfamily 3 group C member 2): Mineralocorticoid receptor
- UBE2I (ubiquitin conjugating enzyme E2 I): SUMO-conjugating enzyme UBC9
- NCOA1 (nuclear receptor coactivator 1): Nuclear receptor coactivator 1

Synonyms: MR-UBC9-SRC1 complex
Functions: nucleus; regulation of DNA-templated transcription; cellular response to hormone stimulus; regulation of RNA biosynthetic process
Drugs: Transient transfection assays in COS-1 cells showed that Ubc9 increased MR (NR3C2) transactivation of reporter constructs containing MRE, ENaC, or MMTV promoter in a hormone (aldosterone)-sensitive manner.
